Pathological functions of LOX family oxidases during cancer progression and metastasis
Lysyl Oxidase, Extracellular Matrix Remodeling and Cancer Metastasis. Qian Xiao, et al. Cancer Microenviron. 2012 Dec;5(3):261-273. PMC3460045, Fig. 3

Pathological functions of LOX family oxidases during cancer progression and metastasis. LOX, as a potent chemokine, orchestrates FAK/Src, Rho GTPases and p130Cas/Crk/DOCK180 signaling pathway and cytoskeleton rearrangement to regulate cell-matrix adhesion and cell motility. Cells sense the mechanical force from stiff extracellular matrix, resultant from increased LOX expression and collagen crosslinking, through cell surface integrin receptors and downstream activation of FAK and Src kinases and cytoskeleton rearrangement to acquire the invasion ability. LOX family oxidases are actively involved in the regulation of cell polarity and epithelial-mesenchymal transition, by interacting with Snail transcription factor and protecting Snail from GSK3β-dependent phosphorylation and degradation to induce mesenchymal-like morphological changes and enhanced cell motility. LOX and LOXL2 secreted by primary tumors accumulate at the premetastatic sites, crosslink basement membrane type IV collagen and generate chemotactic cue for bone marrow-derived cells (BMDCs) to form the premetastatic niche to facilitate tumor cell metastasis. LOXL2 regulates angiogenesis through assembling type IV collagen in the endothelial basement membrane, in concert with other proangiogenic factors, e.g. VEGF-A under hypoxia

Possible Homo sapiens genes, matched automatically to the figure's text: CRK, GSK3B, LOX, VEGFA, HIF1A
